TIPARP (TCDD-inducible poly(ADP-ribose) polymerase)
Signalling relations curated in SPIKE. Organism: Homo sapiens.

- Interacts with: XRN2 (Y2H) [PMID 17145710]